Peptidoglycan biosynthesis in Enterococcus hirae

Class: Cell wall biogenesis

Member: Probable peptidoglycan glycosyltransferase FtsW, gene ftsW, UniProt Q47866, EC 2.4.99.28
  [GlcNAc-(1->4)-Mur2Ac(oyl-L-Ala-gamma-D-Glu-L-Lys-D-Ala-D-Ala)](n)-di-trans,octa-cis-undecaprenyl diphosphate + beta-D-GlcNAc-(1->4)-Mur2Ac(oyl-L-Ala-gamma-D-Glu-L-Lys-D-Ala-D-Ala)-di-trans,octa-cis-undecaprenyl diphosphate = [GlcNAc-(1->4)-Mur2Ac(oyl-L-Ala-gamma-D-Glu-L-Lys-D-Ala-D-Ala)](n+1)-di-trans,octa-cis-undecaprenyl diphosphate + di-trans,octa-cis-undecaprenyl diphosphate + H(+) [RHEA:23708]
  Location: Cell membrane; Multi-pass membrane protein
  Evidence for the pathway: by similarity
Member: Phospho-N-acetylmuramoyl-pentapeptide-transferase, gene mraY, UniProt O07668, EC 2.7.8.13
  UDP-N-acetyl-alpha-D-muramoyl-L-alanyl-gamma-D-glutamyl-L-lysyl-D-alanyl-D-alanine + di-trans,octa-cis-undecaprenyl phosphate = Mur2Ac(oyl-L-Ala-gamma-D-Glu-L-Lys-D-Ala-D-Ala)-di-trans,octa-cis-undecaprenyl diphosphate + UMP [RHEA:21920]
  Cofactors: Mg(2+)
  Location: Cell membrane; Multi-pass membrane protein
  Function: Catalyzes the initial step of the lipid cycle reactions in the biosynthesis of the cell wall peptidoglycan: transfers peptidoglycan precursor phospho-MurNAc-pentapeptide from UDP-MurNAc-pentapeptide onto the lipid carrier undecaprenyl phosphate, yielding undecaprenyl-pyrophosphoryl-MurNAc-pentapeptide, known as lipid I.
  Evidence for the pathway: by sequence model
Member: UDP-N-acetylmuramoylalanine--D-glutamate ligase, gene murD, UniProt O07669, EC 6.3.2.9
  UDP-N-acetyl-alpha-D-muramoyl-L-alanine + D-glutamate + ATP = UDP-N-acetyl-alpha-D-muramoyl-L-alanyl-D-glutamate + ADP + phosphate + H(+) [RHEA:16429]
  Location: Cytoplasm
  Function: Cell wall formation. Catalyzes the addition of glutamate to the nucleotide precursor UDP-N-acetylmuramoyl-L-alanine (UMA).
Member: UDP-N-acetylglucosamine--N-acetylmuramyl-(pentapeptide) pyrophosphoryl-undecaprenol N-acetylglucosamine transferase, gene murG, UniProt O07670, EC 2.4.1.227
  Mur2Ac(oyl-L-Ala-gamma-D-Glu-L-Lys-D-Ala-D-Ala)-di-trans,octa-cis-undecaprenyl diphosphate + UDP-N-acetyl-alpha-D-glucosamine = beta-D-GlcNAc-(1->4)-Mur2Ac(oyl-L-Ala-gamma-D-Glu-L-Lys-D-Ala-D-Ala)-di-trans,octa-cis-undecaprenyl diphosphate + UDP + H(+) [RHEA:23192]
  Location: Cell membrane; Peripheral membrane protein; Cytoplasmic side
  Function: Cell wall formation. Catalyzes the transfer of a GlcNAc subunit on undecaprenyl-pyrophosphoryl-MurNAc-pentapeptide (lipid intermediate I) to form undecaprenyl-pyrophosphoryl-MurNAc-(pentapeptide)GlcNAc (lipid intermediate II).
  Evidence for the pathway: by sequence model
